emx2 (ZFIN:ZDB-GENE-990415-54)
Organism: Danio rerio
Type: Gene Ontology causal activity model

Annotated activities:
- emx2 acts causally upstream of or within vestibular receptor cell stereocilium organization [mutant phenotype: PMID 28266911]
- emx2 acts causally upstream of or within brain development [expression pattern: PMID 8592638]